D-Ribonate (cpd11932) in ModelSEED biochemistry

formula C5H9O6, charge -1, mass 0.0; SMILES O=C([O-])[C@H](O)[C@H](O)[C@H](O)CO; InChIKey QXKAIJAYHKCRRA-BXXZVTAOSA-M

Synonyms: D-Ribonic acid

KEGG C01685; MetaCyc CPD-373; ChEBI 17773

Formed in:
- H2O + NADP + D-Ribose => NADPH + 2 H+ + D-Ribonate (rxn05928, EC 1.1.1.115)
- H2O + NADP + beta-D-Ribofuranose => NADPH + 2 H+ + D-Ribonate (rxn15117, EC 1.1.1.115)
- H2O + NADP + RIBOSE => NADPH + 2 H+ + D-Ribonate (rxn20784, EC 1.1.1.115)
- H2O + NADP + Ribose <=> NADPH + 2 H+ + D-Ribonate (rxn40720, EC 1.1.1.115)
Consumed in:
- D-Ribonate => H2O + 2-Dehydro-3-deoxy-D-pentonate (rxn50594)